Summary model of rAdV-sensing cascades in RAW 264.7 cell line
Sensing Adenovirus Infection: Activation of Interferon Regulatory Factor 3 in RAW 264.7 Cells. Saskia C. Stein, et al. J Virol. 2012 Apr;86(8):4527-4537. PMC3318612, F8

Summary model of rAdV-sensing cascades in RAW 264.7 cell line. Following endosomal entry of rAdV into the cell, viral DNA can trigger the TLR9 pathway, which, through the MyD88 adaptor protein, leads to activation of IRF7 and IRF5 but not IRF3. Alternatively, adenovirus escapes the endosomal compartment, revealing virus and viral DNA complexes to the cytosolic compartment. In RAW 264.7 cells, an array of DNA sensors are potentially available to bind viral DNA. Depending on the complexes formed, DNA sensor complexes engage STING (MITA) either directly or indirectly, leading to TBK1 activation and phosphorylation of IRF3. IRF3 dimerizes and translocates to the nucleus, where it associates with transcription units (IFN-β or ISG56). In collaboration with additional transcription factors (NF-κB, ATF/cJUN), gene expression is induced. AIM2 and p204 are Hin-200 proteins that have been shown to complex with ASC through Pyrin domains to form an inflammasome complex, leading to IL-1/IL-18 secrestion. DNA template either in the cytosol or in the nucleus can be transcribed by RNA polymerase II (not depicted) and RNA polymerase III. Small viral RNAs have been implicated in stimulating the antiviral response through activation of RNA sensors (MDA-5, RIG-I), which in turn complex with IPS (MAVS) and activate TBK1. RIG-I has also been shown to complex with ASC to form an inflammasome complex.

Possible Homo sapiens genes, matched automatically to the figure's text: IRF3, AIM2, DDX41, POLI, IRF7, TLR9, MYD88
